[corrinoid adenosyltranferase]-cob(II)inamide (cpd35318) in ModelSEED biochemistry

formula C48H72CoN11O8R, charge 1; SMILES *.CC1=C2[N]3[C@H]([C@H](CC(N)=O)[C@@]2(C)CCC(=O)NC[C@@H](C)O)[C@]2(C)[N+]4=C(C(C)=C5[N+]6=C(C=C7[N+](=C1[C@@H](CCC(N)=O)C7(C)C)[Co-2]364)[C@@H](CCC(N)=O)[C@]5(C)CC(N)=O)[C@@H](CCC(N)=O)[C@]2(C)CC(N)=O

MetaCyc CPD-20906

Formed in:
- RH + Cbi(II) <=> [corrinoid adenosyltranferase]-cob(II)inamide (rxn47961)
Consumed in:
- Reduced-Flavoproteins + 2 [corrinoid adenosyltranferase]-cob(II)inamide <=> 3 H+ + Oxidized-Flavoproteins + 2 [corrinoid adenosyltranferase]-cob(I)inamide (rxn41511)